MNXR186002: reaction in the MetaNetX namespace

Reaction: 3,4-dihydroxybenzoate + ATP + Holo-Aryl-Carrier-Proteins = diphosphate + H(+) + O-[S-(3,4-dihydroxybenzoyl)pantetheine-4'-phosphoryl]serine residue + AMP
Mass and charge balanced.
EC numbers: 6.2.1.ai

The same reaction in each source database:
- ModelSEED rxn44920: ATP + Protocatechuate + Holo-Aryl-Carrier-Proteins = PPi + AMP + H+ + 34-DHB-AsbD-Proteins
